fat-5, Protein FAT-5 (Caenorhabditis elegans)

Lipid-related gene in the LIPID MAPS Proteome Database (LMP007885). Gene ID 180162. UniProt G5ED44.

Synonyms: CELE_W06D12.3
Alternate names: Protein FAT-5
EC Number: 1.14.19.-
Function: Delta(9)-fatty-acid desaturase that acts preferentially on palmitoyl-CoA. Also acts on pentadecanoyl-coA and myristoyl- CoA. {ECO:0000269 PubMed:10872837, ECO:0000269 PubMed:16839188}.
Similarity: Belongs to the fatty acid desaturase family. {ECO:0000305}.
Subcellular Location: Membrane {ECO:0000305}; Multi-pass membrane protein {ECO:0000305}.
KEGG pathways: Biosynthesis of unsaturated fatty acids; Fatty acid metabolism
GO function: stearoyl-CoA 9-desaturase activity (ISS)
GO process: long-chain fatty acid biosynthetic process (IGI); multicellular organismal development (IGI)
GO component: integral component of membrane (IEA)
Domains: Fatty acid desaturase, type 1; Fatty acid desaturase, type 1, core